LacI family transcriptional regulator, maltose regulon regulatory protein
KEGG ortholog K16136
Symbol: malI

Functional classification
  KEGG Orthology (KO) > Brite Hierarchies > Protein families: genetic information processing > Transcription factors
  Transcription factors > Prokaryotic type > Helix-turn-helix > LacI family

Genes in model organisms
  Escherichia coli K-12 MG1655: malI

Cross-references
  COG: COG1609

References
  Reidl J et al. MalI, a novel protein involved in regulation of the maltose system of Escherichia coli, is highly homologous to the repressor proteins GalR, CytR, and LacI. J Bacteriol 171:4888-99 (1989) PMID:2670898
